Pathway: coenzyme A biosynthesis
Organism: Streptococcus thermophilus (strain CNRZ 1066)

Class: Cofactor biosynthesis

Sub-pathway: CoA from (R)-pantothenate
Step 1 of 5: Pantothenate kinase, gene coaA (str0799), UniProt Q5M079, EC 2.7.1.33
  (R)-pantothenate + ATP = (R)-4'-phosphopantothenate + ADP + H(+) [RHEA:16373]
  Location: Cytoplasm
  Evidence for the pathway: by sequence model
Step 5 of 5: Dephospho-CoA kinase, gene coaE (str0621), UniProt Q5M0N9, EC 2.7.1.24
  3'-dephospho-CoA + ATP = ADP + CoA + H(+) [RHEA:18245]
  Location: Cytoplasm
  Function: Catalyzes the phosphorylation of the 3'-hydroxyl group of dephosphocoenzyme A to form coenzyme A.
  Evidence for the pathway: by sequence model
